Target family: S1: Chymotrypsin
Class: enzyme

Members:
acrosin: ACR (acrosin)
cathepsin G: CTSG (cathepsin G)
chymase 1: CMA1 (chymase 1)
chymotrypsin C: CTRC (chymotrypsin C)
chymotrypsin like: CTRL (chymotrypsin like)
chymotrypsin like elastase 1: CELA1 (chymotrypsin like elastase 1)
chymotrypsin like elastase 2A: CELA2A (chymotrypsin like elastase 2A)
chymotrypsinogen B1: CTRB1 (chymotrypsinogen B1)
complement C1r: C1R (complement C1r)
complement C1s: C1S (complement C1s)
complement factor B: CFB (complement factor B)
coagulation factor II, thrombin: F2 (coagulation factor II, thrombin)
coagulation factor VII: F7 (coagulation factor VII)
coagulation factor IX: F9 (coagulation factor IX)
coagulation factor X: F10 (coagulation factor X)
coagulation factor XI: F11 (coagulation factor XI)
coagulation factor XII: F12 (coagulation factor XII)
elastase, neutrophil expressed: ELANE (elastase, neutrophil expressed)
granzyme A: GZMA (granzyme A)
granzyme B: GZMB (granzyme B)
granzyme K: GZMK (granzyme K)
HtrA serine peptidase 1: HTRA1 (HtrA serine peptidase 1)
kallikrein B1: KLKB1 (kallikrein B1)
kallikrein 1: KLK1 (kallikrein 1)
kallikrein related peptidase 2: KLK2 (kallikrein related peptidase 2)
kallikrein related peptidase 3: KLK3 (kallikrein related peptidase 3)
kallikrein related peptidase 4: KLK4 (kallikrein related peptidase 4)
kallikrein related peptidase 5: KLK5 (kallikrein related peptidase 5)
kallikrein related peptidase 6: KLK6 (kallikrein related peptidase 6)
kallikrein related peptidase 7: KLK7 (kallikrein related peptidase 7)
kallikrein related peptidase 8: KLK8 (kallikrein related peptidase 8)
kallikrein related peptidase 14: KLK14 (kallikrein related peptidase 14)
MBL associated serine protease 2: MASP2 (MBL associated serine protease 2)
plasminogen: PLG (plasminogen)
plasminogen activator, tissue type: PLAT (plasminogen activator, tissue type)
plasminogen activator, urokinase: PLAU (plasminogen activator, urokinase)
serine protease 1: PRSS1 (serine protease 1)
serine protease 2: PRSS2 (serine protease 2)
serine protease 3: PRSS3 (serine protease 3)
serine protease 8: PRSS8 (serine protease 8)
protein C, inactivator of coagulation factors Va and VIIIa: PROC (protein C, inactivator of coagulation factors Va and VIIIa)
proteinase 3: PRTN3 (proteinase 3)
ST14 transmembrane serine protease matriptase: ST14 (ST14 transmembrane serine protease matriptase)
transmembrane serine protease 2: TMPRSS2 (transmembrane serine protease 2)
transmembrane serine protease 6: TMPRSS6 (transmembrane serine protease 6)
transmembrane serine protease 11D: TMPRSS11D (transmembrane serine protease 11D)
transmembrane serine protease 15: TMPRSS15 (transmembrane serine protease 15)
tryptase alpha/beta 1: TPSAB1 (tryptase alpha/beta 1)
tryptase gamma 1: TPSG1 (tryptase gamma 1)